Relations of Homo sapiens LRRC7 in Comparative Toxicogenomics Database, through Pathway Commons
Pathway Commons computed the links between genes from records about chemicals. Many just mean that two genes share a chemical or a treatment in the cited papers.

LRRC7 is affected by (-)-epigallocatechin 3-gallate [PMID 22079256]; 4,4'-sulfonyldiphenol [PMID 31601247]; Aflatoxin B2 alpha [PMID 30157460]; Arsenic Trioxide [PMID 26705709]; CGP 52608 [PMID 28238834]; S-(1,2-dichlorovinyl)-L-cysteine [PMID 35811015]; aflatoxin B1 [PMID 27153756, 30157460]; benzo[a]pyrene [PMID 27901495]; benzo[e]pyrene [PMID 30157460]; bisphenol A [PMID 31601247]; chromium(6+) [PMID 30690063]; fulvestrant [PMID 31601247]; lipopolysaccharide [PMID 35811015]; methapyrilene [PMID 30157460]; potassium chromate [PMID 22079256, 22714537]; sodium arsenite [PMID 29361514, 34032870]; thimerosal [PMID 27188386]; valproic acid [PMID 23179753, 27188386, 29154799]; vorinostat [PMID 27188386].
LRRC7 is in a complex with RORA.